Participants:
- (24R,25R)-3alpha,7alpha,24-trihydroxy-5beta-cholestan-26-oyl-CoA [(24R,25R)-3α,7α,24-trihydroxy-5β-cholestan-26-oyl-CoA(4−)]: CHEBI:87702; formula C48H76N7O20P3S, charge -4; SMILES C[C@H](CC[C@@H](O)[C@@H](C)C(=O)SCCNC(=O)CCNC(=O)[C@H](O)C(C)(C)COP(=O)([O-])OP(=O)([O-])OC[C@H]1O[C@@H](n2cnc3c(N)ncnc32)[C@H](O)[C@@H]1OP(=O)([O-])[O-])[C@H]1CC[C@H]2[C@@H]3[C@H](O)C[C@@H]4C[C@H](O)CC[C@]4(C)[C@H]3CC[C@]12C
- NAD(+) [NAD(1−)]: CHEBI:57540; formula C21H26N7O14P2, charge -1; SMILES NC(=O)c1ccc[n+]([C@@H]2O[C@H](COP(=O)([O-])OP(=O)([O-])OC[C@H]3O[C@@H](n4cnc5c(N)ncnc54)[C@H](O)[C@@H]3O)[C@@H](O)[C@H]2O)c1
- 3alpha,7alpha-dihydroxy-24-oxo-5beta-cholestan-26-oyl-CoA [3α,7α-dihydroxy-24-oxo-5β-cholestan-26-oyl-CoA(4−)]: CHEBI:87704; formula C48H74N7O20P3S, charge -4; SMILES CC(C(=O)CC[C@@H](C)[C@H]1CC[C@H]2[C@@H]3[C@H](O)C[C@@H]4C[C@H](O)CC[C@]4(C)[C@H]3CC[C@]12C)C(=O)SCCNC(=O)CCNC(=O)[C@H](O)C(C)(C)COP(=O)([O-])OP(=O)([O-])OC[C@H]1O[C@@H](n2cnc3c(N)ncnc32)[C@H](O)[C@@H]1OP(=O)([O-])[O-]
- NADH [NADH(2−)]: CHEBI:57945; formula C21H27N7O14P2, charge -2; SMILES NC(=O)C1=CN([C@@H]2O[C@H](COP(=O)([O-])OP(=O)([O-])OC[C@H]3O[C@@H](n4cnc5c(N)ncnc54)[C@H](O)[C@@H]3O)[C@@H](O)[C@H]2O)C=CC1
- H(+) [hydron]: CHEBI:15378; formula H, charge 1; SMILES [H+]
Reaction SMILES (left to right): [H][C@@]12C[C@H](O)CC[C@]1(C)[C@@]1([H])CC[C@]3(C)[C@@]([H])([C@]([H])(C)CC[C@@H](O)[C@@H](C)C(=O)SCCNC(=O)CCNC(=O)[C@H](O)C(C)(C)COP(=O)([O-])OP(=O)([O-])OC[C@H]4O[C@@H](N5C=NC6=C5N=CN=C6N)[C@H](O)[C@@H]4OP(=O)([O-])[O-])CC[C@@]3([H])[C@]1([H])[C@H](O)C2.NC(=O)C1=CC=C[N+]([C@@H]2O[C@H](COP(=O)([O-])OP(=O)([O-])OC[C@H]3O[C@@H](N4C=NC5=C4N=CN=C5N)[C@H](O)[C@@H]3O)[C@@H](O)[C@H]2O)=C1>>[H][C@@]12C[C@H](O)CC[C@]1(C)[C@@]1([H])CC[C@]3(C)[C@@]([H])([C@]([H])(C)CCC(=O)C(C)C(=O)SCCNC(=O)CCNC(=O)[C@H](O)C(C)(C)COP(=O)([O-])OP(=O)([O-])OC[C@H]4O[C@@H](N5C=NC6=C5N=CN=C6N)[C@H](O)[C@@H]4OP(=O)([O-])[O-])CC[C@@]3([H])[C@]1([H])[C@H](O)C2.NC(=O)C1=CN([C@@H]2O[C@H](COP(=O)([O-])OP(=O)([O-])OC[C@H]3O[C@@H](N4C=NC5=C4N=CN=C5N)[C@H](O)[C@@H]3O)[C@@H](O)[C@H]2O)C=CC1.[H+]
Status: approved, chemically balanced.

Literature: PMID:11146090

These participants make up RHEA:47404: (24R,25R)-3alpha,7alpha,24-trihydroxy-5beta-cholestan-26-oyl-CoA + NAD(+) = 3alpha,7alpha-dihydroxy-24-oxo-5beta-cholestan-26-oyl-CoA + NADH + H(+)
